Indican
Canis lupus familiaris, Comparative Toxicogenomics Database, MeSH D007200

Interactions in context:
- [Lansoprazole results in decreased activity of SLC22A6 protein] which results in decreased uptake of Indican (PMID 36243147)
- [Omeprazole results in decreased activity of SLC22A6 protein] which results in decreased uptake of Indican (PMID 36243147)
- [Pantoprazole results in decreased activity of SLC22A6 protein] which results in decreased uptake of Indican (PMID 36243147)
